SPC29 (SGD:S000006045)
GO-CAM causal activity model. Organism: Saccharomyces cerevisiae S288C.

Other statements:
- SPC29 (located in spindle pole body) [high throughput direct assay: PMID 24390141]